Pathway figure: Immunometabolism in atherosclerosis
Paper: Immunometabolism and atherosclerosis: perspectives and clinical significance: a position paper from the Working Group on Atherosclerosis and Vascular Biology of the European Society of Cardiology. Daniel F J Ketelhuth, et al. Cardiovasc Res. 2019 Jul 15;115(9):1385-1392. PMC6681176, F1
Automatic matches of the figure's words to Homo sapiens gene names (unchecked): IL1B, NLRP3, TNF, IFNG

Caption: The role of immunometabolism in atherosclerosis. Pro-inflammatory and anti-inflammatory immune cells present distinct metabolic phenotypes. In general, M1 type macrophages, Th1, and Th17 cells are characterized by more catabolic metabolism, while M2 type macrophages and Tregs present bias towards more anabolic metabolism. Alterations in metabolism of immune cells carry the potential to influence plaque progression and stabilization. FA, fatty acid; FAO, fatty acid oxidation; IFNγ, interferon gamma; NLRP3, NACHT, LRR, and PYD domains-containing protein 3; OXPHOS, oxidative phosphorylation; PPP, pentose phosphate pathway; ROS, reactive oxygen species; TGFβ, growth factor beta; TNF, tumour necrosis factor.
